Pathway figure: Biosynthetic pathway of lignans
Paper: Tandem UGT71B5s Catalyze Lignan Glycosylation in Isatis indigotica With Substrates Promiscuity. Xiao Chen, et al. Front Plant Sci. 2021;12:637695. PMC8044456, F1

Caption: Biosynthetic pathway of lignans. Oxidation (OX), dirigent protein (DIR), cytochrome P450 (CYP), pinoresinol/lariciresinol reductase (PLR), secoisolariciresinol dehydrogenase (SIRD), O-methyltransferase (OMT), O-methyltransferase (OMT), 2-oxoglutarate/Fe(II)-dependent dioxygenase (2-ODD), piperitol/sesamin synthase (PSS), and uridine diphosphate-dependent glycosyltransferases (UGT). Uncharacterized steps are indicated by dashed lines.
